UMP biosynthesis via de novo pathway in Naegleria gruberi (Amoeba)

Class: Pyrimidine metabolism

Sub-pathway: UMP from orotate
Step 1 of 2: Uridine 5'-monophosphate synthase, gene UMP, UniProt Q25566, EC 2.4.2.10, 4.1.1.23
  orotate + 5-phospho-alpha-D-ribose 1-diphosphate => orotidine 5'-phosphate + diphosphate [RHEA:10380]
  orotidine 5'-phosphate + H(+) => UMP + CO2 [RHEA:11596]
  Evidence for the pathway: by similarity
Step 2 of 2: Uridine 5'-monophosphate synthase, gene UMP, UniProt Q25566, EC 2.4.2.10, 4.1.1.23
  orotate + 5-phospho-alpha-D-ribose 1-diphosphate => orotidine 5'-phosphate + diphosphate [RHEA:10380]
  orotidine 5'-phosphate + H(+) => UMP + CO2 [RHEA:11596]
  Evidence for the pathway: by similarity
